Peptidoglycan recycling in Saccharophagus degradans (strain 2-40 / ATCC 43961 / DSM 17024)

Class: Cell wall biogenesis

Member: Anhydro-N-acetylmuramic acid kinase, gene anmK (Sde_1086), UniProt Q21LT1, EC 2.7.1.170
  1,6-anhydro-N-acetyl-beta-muramate + ATP + H2O = N-acetyl-D-muramate 6-phosphate + ADP + H(+) [RHEA:24952]
  Evidence for the pathway: by sequence model
